S-(methylsulfanyl)glutathione (cpd38106) in ModelSEED biochemistry

formula C11H18N3O6S2, charge -1; SMILES CSSC[C@H](NC(=O)CC[C@H]([NH3+])C(=O)[O-])C(=O)NCC(=O)[O-]; InChIKey JNHSMKPVSPHKIJ-BQBZGAKWSA-M

Synonyms: (2S)-2-ammonio-5-{[(2R)-1-[(carboxylatomethyl)amino]-3-(methyldithio)-1-oxopropan-2-yl]amino}-5-oxopentanoate; S-(methylthio)glutathione; GS-MT; S-methylthio-glutathione

MetaCyc CPD-23231; ChEBI 141468

Formed in:
- GSH + 1-(methylsulfanyl)xylulose 5-phosphate <=> 1-deoxy-D-xylulose5-phosphate + S-(methylsulfanyl)glutathione (rxn54215)
- MTTL => GSH + S-(methylsulfanyl)glutathione (rxn58965)
Consumed in:
- 2 H+ + Donor-H2 + S-(methylsulfanyl)glutathione <=> GSH + MTTL + Sulfur-Acceptors (rxn54218)